cyclohexanediol bis-ethylhexanoate
Homo sapiens, Comparative Toxicogenomics Database, MeSH C582952

Effects on cell and tissue processes:
- cyclohexanediol bis-ethylhexanoate results in decreased pigment metabolic process involved in pigmentation, in Skin (PMID 23258078)
